Pathway figure: Schematic picture demonstrating the myogenesis pathway and the myogenic regulatory genes (highlight in red color) identified in beltfish muscle transcriptome
Paper: Identification of myogenic regulatory genes in the muscle transcriptome of beltfish (Trichiurus lepturus): A major commercial marine fish species with robust swimming ability. Hui Zhang, et al. Genom Data. 2016 Jun;8:81-84. PMC4856820, F3
Automatic matches of the figure's words to Homo sapiens gene names (unchecked): PAX3, PAX7, MYF5
